Ligand: Cd47
Organism: Mus musculus
Protein name: Leukocyte surface antigen CD47

Receptors in cell-cell communication lists:
- Sirpa (Tyrosine-protein phosphatase non-receptor type substrate 1): listed by Baccin 2020, ConnectomeDB2025, LIANA mouse consensus; membrane ligand; curators' verdict: correct; PMID 10572074, 29777034
- Sirpb1a: listed by ConnectomeDB2025; inferred from the human pair; PMID 15294972
- Thbs1 (Thrombospondin-1): listed by ConnectomeDB2025; most lists have ligand and receptor the other way round; inferred from the human pair; PMID 32948210